Organism: Clostridium beijerinckii (strain ATCC 51743 / NCIMB 8052) (Clostridium acetobutylicum)

Sub-pathway: D-fructose 6-phosphate from N-acetylneuraminate
Step 5 of 5: Glucosamine-6-phosphate deaminase, gene nagB (Cbei_4562), UniProt A6M241, EC 3.5.99.6
  alpha-D-glucosamine 6-phosphate + H2O = beta-D-fructose 6-phosphate + NH4(+) [RHEA:12172]
  Function: Catalyzes the reversible isomerization-deamination of glucosamine 6-phosphate (GlcN6P) to form fructose 6-phosphate (Fru6P) and ammonium ion.
  Evidence for the pathway: by sequence model

Pathway: N-acetylneuraminate degradation (amino-sugar metabolism) in Clostridium beijerinckii (strain ATCC 51743 / NCIMB 8052) (Clostridium acetobutylicum).
